Organism: Azoarcus olearius

Sub-pathway: 3-deoxy-D-manno-octulosonate from D-ribulose 5-phosphate
Step 2 of 3: 2-dehydro-3-deoxyphosphooctonate aldolase, gene kdsA (azo2145), UniProt A1K7F7, EC 2.5.1.55
  D-arabinose 5-phosphate + phosphoenolpyruvate + H2O = 3-deoxy-alpha-D-manno-2-octulosonate-8-phosphate + phosphate [RHEA:14053]
  Location: Cytoplasm
  Evidence for the pathway: by sequence model

Pathway: 3-deoxy-D-manno-octulosonate biosynthesis (carbohydrate biosynthesis) in Azoarcus olearius.
